MNXR157087: Exchange reaction for rosuvastatin-5S-lactone in bile

Reaction: Rosuvastatin-5S-lactone [side 1] = Rosuvastatin-5S-lactone [side 2]
Mass and charge balanced. Transport between compartments.

The same reaction in each source database:
- BiGG EX_rsvlac_e (Exchange reaction for rosuvastatin-5S-lactone in bile): Rosuvastatin-5S-lactone [model boundary] = Rosuvastatin-5S-lactone [extracellular]
- BiGG RSVLACitr: Rosuvastatin-5S-lactone [endoplasmic reticulum] = Rosuvastatin-5S-lactone [cytosol]
